Organism: Bradyrhizobium sp. (strain ORS 278)

Member: Fructose-1,6-bisphosphatase class 1, gene fbp (BRADO1655), UniProt A4YNQ7, EC 3.1.3.11
  beta-D-fructose 1,6-bisphosphate + H2O = beta-D-fructose 6-phosphate + phosphate [RHEA:11064]
  Cofactors: Mg(2+)
  Location: Cytoplasm
  Evidence for the pathway: by sequence model

Pathway: Calvin cycle (carbohydrate biosynthesis) in Bradyrhizobium sp. (strain ORS 278).
